Organism: Brucella canis (strain ATCC 23365 / NCTC 10854 / RM-666)

Sub-pathway: L-tryptophan from chorismate
Step 2 of 5: Anthranilate phosphoribosyltransferase, gene trpD (BCAN_A1159), UniProt A9M5F3, EC 2.4.2.18
  N-(5-phospho-beta-D-ribosyl)anthranilate + diphosphate = 5-phospho-alpha-D-ribose 1-diphosphate + anthranilate [RHEA:11768]
  Cofactors: Mg(2+)
  Function: Catalyzes the transfer of the phosphoribosyl group of 5-phosphorylribose-1-pyrophosphate (PRPP) to anthranilate to yield N-(5'-phosphoribosyl)-anthranilate (PRA).
  Evidence for the pathway: by sequence model
Step 3 of 5: N-(5'-phosphoribosyl)anthranilate isomerase, gene trpF (BCAN_A2155), UniProt A9M9U3, EC 5.3.1.24
  N-(5-phospho-beta-D-ribosyl)anthranilate = 1-(2-carboxyphenylamino)-1-deoxy-D-ribulose 5-phosphate [RHEA:21540]
  Evidence for the pathway: by sequence model
Step 4 of 5: Indole-3-glycerol phosphate synthase, gene trpC (BCAN_A1160), UniProt A9M5F4, EC 4.1.1.48
  1-(2-carboxyphenylamino)-1-deoxy-D-ribulose 5-phosphate + H(+) = (1S,2R)-1-C-(indol-3-yl)glycerol 3-phosphate + CO2 + H2O [RHEA:23476]
  Evidence for the pathway: by sequence model
Step 5 of 5: Tryptophan synthase alpha chain, gene trpA (BCAN_A2152), UniProt A9M9U0, EC 4.2.1.20
  (1S,2R)-1-C-(indol-3-yl)glycerol 3-phosphate + L-serine = D-glyceraldehyde 3-phosphate + L-tryptophan + H2O [RHEA:10532]
  Evidence for the pathway: by sequence model
Step 5 of 5: Tryptophan synthase beta chain, gene trpB (BCAN_A2154), UniProt A9M9U2, EC 4.2.1.20
  (1S,2R)-1-C-(indol-3-yl)glycerol 3-phosphate + L-serine = D-glyceraldehyde 3-phosphate + L-tryptophan + H2O [RHEA:10532]
  Cofactors: pyridoxal 5'-phosphate
  Function: The beta subunit is responsible for the synthesis of L-tryptophan from indole and L-serine.
  Evidence for the pathway: by sequence model

Pathway: L-tryptophan biosynthesis (amino-acid biosynthesis) in Brucella canis (strain ATCC 23365 / NCTC 10854 / RM-666).
